RBFOX2: pathway-derived functional interactions
Reactome functional interaction network. Organism: Homo sapiens.

- RBFOX2 is functionally linked, without direction, to [activation, inhibition, same complex, shared input] GTF2F1, GTF2F2, NCBP1, NCBP2, POLR2A, POLR2B, POLR2C, POLR2D, POLR2E, POLR2F, POLR2G, POLR2H, POLR2I, POLR2J, POLR2K, POLR2L.
- RBFOX2 is functionally linked, without direction, to [activation, inhibition] HNRNPA1, PTBP1.
- RBFOX2 is functionally linked, without direction, to [same complex, shared input] ESRP1, ESRP2, HNRNPM, TIA1, TIAL1.
- RBFOX2 is functionally linked, without direction, to [same complex] HNRNPF, HNRNPH1.